Cyclic nucleotide phosphodiesterase
Organism: Homo sapiens
Source: UniProt family, family

Members (21):
1. PDE10A, PDE11A, PDE1A, PDE1B, PDE1C, PDE2A, PDE3A, PDE3B, PDE4A, PDE4B, PDE4C, PDE4D, PDE5A, PDE6A, PDE6B, PDE6C, PDE7A, PDE7B, PDE8A, PDE8B, PDE9A